The Uncharacterized Small 3 TMS Protein (US3P) Family (TC 9.B.283)

Transporter Classification Database family. Class 9: Incompletely Characterized Transport Systems; subclass 9.B: Putative transport proteins.

The Uncharacterized Small 3 TMS Protein (US3P) Family

The US3P family consists of a large number of small bacterial proteins with sizes < 100 residues and 3 TMSs. Their functions are unknown.